Prostalidin A
KEGG compound C10877

## Properties
- Formula: C21H14O8
- Exact mass: 394.0689
- Mol weight: 394.33

## Classification
- Phytochemical compounds > Phenylpropanoids > Lignans > Lignans

## Cross-references
- CAS: 73461-17-3
- PubChem: 13060
- KNApSAcK: C00000727
- NIKKAJI: J2.781.935D
